Pathway figure: Cytoplasmic‐translocated Ku70 senses intracellular DNA and mediates interferon‐lambda1 induction
Paper: Cytoplasmic‐translocated Ku70 senses intracellular DNA and mediates interferon‐lambda1 induction. Hongyan Sui, et al. Immunology. 2021 Jul;163(3):323-337. PMC8207419, F5
Possible Homo sapiens genes, matched automatically to the figure's text: TBK1, IRF1, IRF7, IRF3

Caption: Working model for the cytosolic DNA‐sensing activity of Ku70. Ku70 undergoes a translocation from the nucleus to the cytoplasm to recognize cytosolic viral DNA or other form of DNA followed by interacting with STING and activating the downstream IFN‐λ1 signalling pathway. Acetylation modulates DNA‐mediated Ku70‐dependent IFN‐λ1 induction. Ku80 colocalizes with Ku70 during Ku70 translocation from the nucleus to the cytoplasm, but not directly involving in Ku70’s cytosolic DNA‐sensing activity.
